MNXR166481: reaction in the MetaNetX namespace

Reaction: GTP (MNXM1103553) = cyclic pyranopterin phosphate (MNXM1107741) + diphosphate (MNXM11)
Mass and charge balanced.
Compounds:
- GTP (MNXM1103553; chebi:37565), C10H12N5O14P3, charge -4, SMILES NC1=NC2=C(N=CN2[C@@H]2O[C@H](COP(=O)([O-])OP(=O)([O-])OP(=O)([O-])[O-])[C@@H](O)[C@H]2O)C(=O)N1
- cyclic pyranopterin phosphate (MNXM1107741; metacycM:PRECURSOR-Z), C10H11N5O7P, charge -1, SMILES NC1=NC2=C(N[C@H]3C(=O)C4OP(=O)([O-])OCC4O[C@H]3N2)C(=O)N1
- diphosphate (MNXM11; chebi:33019), HO7P2, charge -3, SMILES [H]OP(=O)([O-])OP(=O)([O-])[O-]

The same reaction in each source database:
- Rhea 26377: GTP = cyclic pyranopterin phosphate + diphosphate
